Prephenate biosynthesis in Erysiphe quercicola (Hevea powdery mildew)

Class: Metabolic intermediate biosynthesis

Sub-pathway: prephenate from chorismate
Step 1 of 1: Chorismate mutase, gene CMU, UniProt A0A5B8NIM2, EC 5.4.99.5
  chorismate => prephenate [RHEA:13897] PMID:33010586
  Regulation: Contrary to classical chorismate mutases, is not subject to allosteric regulation by tryptophan or tyrosine (PubMed:33010586). Also not regulated by phenylalanine (PubMed:33010586).
  Location: Cytoplasm. Secreted. Host cytoplasm
  Evidence for the pathway: curator inference (PMID:33010586)
